Equation: (1S,2R)-ephedrine + NAD(+) = (R)-2-methylamino-1-phenylpropan-1-one + NADH + H(+)
Left side:
- (1S,2R)-ephedrine [(1S,2R)-ephedrine(1+)]: CHEBI:149673; formula C10H16NO, charge 1; SMILES C[NH2+][C@H](C)[C@@H](O)c1ccccc1
- NAD(+) [NAD(1−)]: CHEBI:57540; formula C21H26N7O14P2, charge -1; SMILES NC(=O)c1ccc[n+]([C@@H]2O[C@H](COP(=O)([O-])OP(=O)([O-])OC[C@H]3O[C@@H](n4cnc5c(N)ncnc54)[C@H](O)[C@@H]3O)[C@@H](O)[C@H]2O)c1
Right side:
- (R)-2-methylamino-1-phenylpropan-1-one [(R)-methcathinone(1+)]: CHEBI:149676; formula C10H14NO, charge 1; SMILES C[NH2+][C@H](C)C(=O)c1ccccc1
- NADH [NADH(2−)]: CHEBI:57945; formula C21H27N7O14P2, charge -2; SMILES NC(=O)C1=CN([C@@H]2O[C@H](COP(=O)([O-])OP(=O)([O-])OC[C@H]3O[C@@H](n4cnc5c(N)ncnc54)[C@H](O)[C@@H]3O)[C@@H](O)[C@H]2O)C=CC1
- H(+) [hydron]: CHEBI:15378; formula H, charge 1; SMILES [H+]
Reaction SMILES (left to right): C[NH2+][C@H](C)[C@@H](O)C1=CC=CC=C1.NC(=O)C1=CC=C[N+]([C@@H]2O[C@H](COP(=O)([O-])OP(=O)([O-])OC[C@H]3O[C@@H](N4C=NC5=C4N=CN=C5N)[C@H](O)[C@@H]3O)[C@@H](O)[C@H]2O)=C1>>C[NH2+][C@H](C)C(=O)C1=CC=CC=C1.NC(=O)C1=CN([C@@H]2O[C@H](COP(=O)([O-])OP(=O)([O-])OC[C@H]3O[C@@H](N4C=NC5=C4N=CN=C5N)[C@H](O)[C@@H]3O)[C@@H](O)[C@H]2O)C=CC1.[H+]
Status: approved, chemically balanced.

Enzymes curated in Swiss-Prot (1 proteins, 1 organisms):
- Arthrobacter sp. (strain TS-15): EU811_20440 (P0DY79; experimental; PMID:31900306)

Literature: PMID:31900306

Enzyme classification: EC 1.1.1.422, pseudoephedrine dehydrogenase
Cross-references: MetaCyc RXN-21310
Rhea entry RHEA:64056.
